A KEGG ortholog group

Functional classification:
  KEGG Orthology (KO) > Brite Hierarchies > Protein families: signaling and cellular processes > Transporters
  Transporters > Other transporters > Pores ion channels

This ortholog is protein tweety.
KEGG ortholog K22641
Symbol: TTYH

Genes in model organisms:
  Homo sapiens (human): TTYH1, TTYH3, TTYH2
  Mus musculus (house mouse): Ttyh2, Ttyh1, Ttyh3
  Drosophila melanogaster (fruit fly): tty, CG3638
  Caenorhabditis elegans (nematode): ttyh-1
  Rattus norvegicus (rat): Ttyh2, Ttyh1, Ttyh3
  Danio rerio (zebrafish): ttyh1, ttyh2l, ttyh2, ttyh3a, ttyh3b

Cross-references:
  GO: 0072320
  TC: 1.A.48.1

References:
  Suzuki M and Mizuno A. A novel human Cl(-) channel family related to Drosophila flightless locus. J Biol Chem 279:22461-8 (2004) doi:10.1074/jbc.M313813200
